Organism: Arabidopsis thaliana

Ligands in cell-cell communication lists:
AT2G38380: listed by PlantPhoneDB; from BIOGRID
AT5G17820: listed by PlantPhoneDB; from BIOGRID
PLA2-ALPHA (Phospholipase A2-alpha): listed by PlantPhoneDB; from STRING
SEC8 (Exocyst complex component SEC8): listed by PlantPhoneDB; from BIOGRID
SKU5 (Monocopper oxidase-like protein SKU5): listed by PlantPhoneDB; from BIOGRID

Receptor: PIP2A